Molecular Targeting of the Most Functionally Complex Gene in Precision Oncology: p53
Molecular Targeting of the Most Functionally Complex Gene in Precision Oncology: p53. Douglas W. Brown, et al. Cancers (Basel). 2022 Nov;14(21):5176. PMC9654076, F1

Mechanisms of p53 activation. (A) DNA damage results in p53 activation via engaging the DDR pathway. Following detection of single stranded or double stranded DNA breaks, the kinases ATM and ATR become activated. Both ATM and ATR phosphorylate p53 at Ser15. ATM also phosphorylates Chk2, which phosphorylates p53 at Ser20, while ATR phosphorylates Chk1. Phosphorylation of p53 at Ser15 and Ser20 causes it to be released from its negative regulator, MDM2. Additionally, Chk2 and Chk1 both inhibit MDMX, which functions to enhance the E3 ligase activity of MDM2 and inhibit p53. With p53 now released from MDM2, it functions as a transcription factor resulting in the expression of various tumor suppressive genes. For example, Bax and NOXA are proapoptotic proteins, while p21 functions to inhibit cell cycle progression. p53 also plays a role in regulating its own activity by facilitating the expression of more MDM2, while p21 acts to inhibit further DDR signaling by blocking the activity of Chk1. (B) Cell cycle progression also leads to increased activity of p53. As cells prepare to enter the S phase of the cell cycle, the kinases CDK4 and CDK6 become activated. CDK4/CDK6 phosphorylate the cell cycle inhibitor protein Rb, which causes it to dissociate from E2F. E2F is now free from inhibition and functions as a transcription factor resulting in the expression of genes that facilitate cell cycle progression. E2F also facilitates the expression of p53 as well as ARF, which functions as an MDM2 inhibitor—therefore engaging p53 signaling. E2F can also facilitate nuclear accumulation of p53 by blocking its nuclear export signal. Legend: Arrows represent activation pathways, hammers represent inhibition, faded hammers represent inhibitory pathways that are being repressed by the signal pathway. Abbreviations: ATM, ataxia–telangiectasia mutated kinase; ATR, ataxia-telangiectasia, and Rad3-related kinase; Chk1/Chk2, checkpoint kinases 1&2; MDM2, mouse double minute 2 homolog; MDMX mouse double minute X; CDK4/CDK6, cyclin-dependent kinases 4&6; Rb, retinoblastoma protein; E2F, E2 factor; ARF, alternative reading frame (p14).

Possible Homo sapiens genes, matched automatically to the figure's text: MAK, ATM, ATR, MDM2, BAX, CDK4, CDK6
